GMNN (geminin, DNA replication inhibitor)
Signalling relations curated in SPIKE. Organism: Homo sapiens.

Upstream: E2F5 inhibits (-) GMNN by transcription regulation. Generated from Curie catalysis cre993 and reaction () [Calzone 2008, PMID 18319725]
Upstream: E2F1 activates (+) GMNN by transcription regulation. Generated from Curie catalysis cre951 and reaction () [Calzone 2008, PMID 18319725]
Upstream: E2F4 activates (+) GMNN by transcription regulation. Generated from Curie catalysis cre1124 and reaction () [Calzone 2008, PMID 18319725]
Upstream: E2F3 activates (+) GMNN by transcription regulation. Generated from Curie catalysis cre1067 and reaction (re1067) [Calzone 2008, PMID 18319725]
Upstream: E2F2 activates (+) GMNN by transcription regulation. Generated from Curie catalysis cre1035 and reaction () [Calzone 2008, PMID 18319725]
Upstream: APC/C-CDC20 inhibits (-) GMNN by ubiquitination [Diffley 2004, PMID 15380092]
Downstream: GMNN inhibits (-) pre_RC by physical interaction, acting on CDC6. Geminin inhibits Cdt1 that promotes replication licensing [Diffley 2004, PMID 15380092]
Interacts with: CDT1 (Y2H) [PMID 15232106, 17145710]; CDKN1A (IP) [PMID 15232106, 16189514]; CDKN2A (Y2H) [PMID 15232106, 17145710]; MCM6 (IP) [PMID 15232106, 16189514]; SCMH1 (IP) [PMID 16713569]